4-Nitrophenol-alpha-D-galactopyranoside
KEGG compound C04452

[Properties]
- Formula: C12H15NO8
- Exact mass: 301.0798
- Mol weight: 301.2494

[Cross-references]
- PubChem: 7079
- ChEBI: 355715
- PDB-CCD: 147[PDBj]
- NIKKAJI: J208.796K
